Organism: Escherichia coli O8 (strain IAI1)

Sub-pathway: L-seryl-tRNA(Sec) from L-serine and tRNA(Sec)
Step 1 of 1: Serine--tRNA ligase, gene serS (ECIAI1_0933), UniProt B7M821, EC 6.1.1.11
  tRNA(Ser) + L-serine + ATP = L-seryl-tRNA(Ser) + AMP + diphosphate + H(+) [RHEA:12292]
  tRNA(Sec) + L-serine + ATP = L-seryl-tRNA(Sec) + AMP + diphosphate + H(+) [RHEA:42580]
  Location: Cytoplasm
  Evidence for the pathway: by sequence model

Sub-pathway: selenocysteinyl-tRNA(Sec) from L-seryl-tRNA(Sec) (bacterial route)
Step 1 of 1: L-seryl-tRNA(Sec) selenium transferase, gene selA (ECIAI1_3759), UniProt B7M3L6, EC 2.9.1.1
  L-seryl-tRNA(Sec) + selenophosphate + H(+) = L-selenocysteinyl-tRNA(Sec) + phosphate [RHEA:22728]
  Cofactors: pyridoxal 5'-phosphate
  Location: Cytoplasm
  Function: Converts seryl-tRNA(Sec) to selenocysteinyl-tRNA(Sec) required for selenoprotein biosynthesis.
  Evidence for the pathway: by sequence model

Pathway: selenocysteinyl-tRNA(Sec) biosynthesis (aminoacyl-trna biosynthesis) in Escherichia coli O8 (strain IAI1).
